ModelSEED biochemistry: compounds

orsellinaldehyde (cpd39006): formula C8H8O3, charge 0; SMILES Cc1cc(O)cc(O)c1C=O; InChIKey LJFQTUKKYWDRAT-UHFFFAOYSA-N; synonyms 2,4-dihydroxy-6-methylbenzaldehyde; 2-formyl-5-hydroxy-3-methylphenol; 2-methyl-4,6-dihydroxybenzaldehyde; 4-formyl-5-methylbenzene-1,3-diol; 4-formyl-5-methylresorcinol; 6-methyl-beta-resorcyladehyde; o-orsellinaldehyde; orcinaldehyde; ChEBI 155863; reaction: Acetyl-CoA + 5 H+ + 3 Malonyl-CoA + Donor-H2 <=> H2O + 4 CoA + 3 CO2 + Sulfur-Acceptors + orsellinaldehyde (rxn55705)
2,4-dihydroxy-3-methyl-6-(2-oxoundecyl)benzaldehyde (cpd39007): formula C19H28O4, charge 0; SMILES CCCCCCCCCC(=O)Cc1cc(O)c(C)c(O)c1C=O; InChIKey FOEJULHRUDNBNT-UHFFFAOYSA-N; ChEBI 155864; reaction: S-Adenosyl-L-methionine + 5 H+ + 4 Malonyl-CoA + Decanoyl-ACP + Donor-H2 <=> H2O + 4 CoA + 4 CO2 + S-Adenosyl-homocysteine + ACP + Sulfur-Acceptors + 2,4-dihydroxy-3-methyl-6-(2-oxoundecyl)benzaldehyde (rxn55707)
O-{S-[(2E,4E,6S)-4,6-dimethylocta-2,4-dienyl]pantetheine-4'-phosphoryl}serine residue (cpd39008): formula C24H40N3O9PR2S, charge 0; SMILES *[NH2+][C@@H](COP(=O)([O-])OCC(C)(C)[C@@H](O)C(=O)NCCC(=O)NCCSC(=O)/C=C/C(C)=C/[C@@H](C)CC)C(*)=O; ChEBI 155871
O-{S-[(2E,4E,6E)-octa-2,4,6-trienyl]pantetheine-4'-phosphoryl}serine residue (cpd39009): formula C22H34N3O9PR2S, charge 0; SMILES *[NH2+][C@@H](COP(=O)([O-])OCC(C)(C)[C@@H](O)C(=O)NCCC(=O)NCCSC(=O)/C=C/C=C/C=C/C)C(*)=O; ChEBI 155872
2-butyloctyl sulfate (cpd39010): formula C12H25O4S, charge -1; SMILES CCCCCCC(CCCC)COS(=O)(=O)[O-]; InChIKey CYEJSYGBYQRTPJ-UHFFFAOYSA-M; MetaCyc CPD-21751; ChEBI 155873; reaction: H2O + 2-butyloctyl sulfate => Sulfate + H+ + 2-butyloctan-1-ol (rxn56531)
an alpha-D-mannosyl-6-(1D-myo-inositol phospho)-(1<->6)-1D-myo-inositol-1-phospho-N-[(R)-2-hydroxy-very-long-chain fatty acyl]-(R)-4-hydroxysphingoid base (cpd39011): formula C24H42NO26P2R2, charge -1; SMILES *C(=O)C(O)[NH2+][C@@H](COP(=O)([O-])O[C@@H]1[C@H](O)[C@H](O)[C@@H](O)[C@H](O)[C@H]1O[C@H]1O[C@H](COP(=O)([O-])O[C@@H]2[C@H](O)[C@H](O)[C@@H](O)[C@H](O)[C@H]2O)[C@@H](O)[C@H](O)[C@@H]1O)[C@H](O)[C@@H](*)O; synonyms (4R)-4-hydroxy-N-[(2R)-2-hydroxy-very-long-chain-acyl]-1-O-[(6-O-{6-O-[(1D-myo-inositol-1-O-yl)hydroxyphosphoryl]-alpha-D-mannosyl}-1D-myo-inositol-1-O-yl)hydroxyphosphoryl]sphinganine; inositol phospho-mannosyl-inositol-1-phospho-N-[(R)-2-hydroxy-very-long-chain fatty acyl]-(R)-4-hydroxysphingoid basese; ChEBI 155884; reaction: L-1-phosphatidyl-inositols + an alpha-D-mannosyl-(1<->6)-1D-myo-inositol-1-phospho-N-[(R)-2-hydroxy-very-long-chain fatty acyl]-(R)-4-hydroxysphingoid base <=> an alpha-D-mannosyl-6-(1D-myo-inositol phospho)-(1<->6)-1D-myo-inositol-1-phospho-N-[(R)-2-hydroxy-very-long-chain fatty acyl]-(R)-4-hydroxysphingoid base + a 1,2-diacyl-sn-glycerol (rxn55710)
an N-(1,2 saturated very-long-chain fatty acyl)-(R)-4-hydroxysphingoid base (cpd39014): formula C6H11NO4R2, charge 0; SMILES *CC(=O)N[C@@H](CO)[C@H](O)[C@@H](*)O; synonyms a Cer 3; a ceramide 3; a ceramide NP; MetaCyc Ceramide-NP; ChEBI 155887; reaction: O2 + 2 H+ + an N-(1,2 saturated very-long-chain fatty acyl)-(R)-4-hydroxysphingoid base + 2 Fe(II)-[cytochrome b5] <=> H2O + an N-(2R-hydroxy-very-long-chain fatty acyl)-(R)-4-hydroxysphingoid base + 2 Fe(III)-[cytochrome b5] (rxn55708)
O-(S-{N-[(4E,6E,10S,12Z,14E)-6,10-dimethyl-3-oxohexadeca-4,6,12,14-tetraenoyl]-L-tyrosyl}pantetheine-4'-phosphoryl)serine residue (cpd39018): formula C41H59N4O12PR2S, charge 0; SMILES *[NH2+][C@@H](COP(=O)([O-])OCC(C)(C)[C@@H](O)C(=O)NCCC(=O)NCCSC(=O)[C@H](Cc1ccc(O)cc1)NC(=O)CC(=O)/C=C/C(C)=C/CC[C@H](C)C/C=C\C=C\C)C(*)=O; ChEBI 155893
an N-(2-hydroxy-very-long-chain fatty acyl)-(R)-4-hydroxysphingoid base (cpd39028): formula C6H11NO5R2, charge 0; SMILES *C(O)C(=O)N[C@@H](CO)[C@H](O)[C@@H](*)O; ChEBI 155929; reaction: L-1-phosphatidyl-inositols + an N-(2-hydroxy-very-long-chain fatty acyl)-(R)-4-hydroxysphingoid base <=> an inositol-1-phospho-N-(2-hydroxy-very-long-chain fatty acyl)-4R-hydroxysphingoid base + a 1,2-diacyl-sn-glycerol (rxn55721)
an alpha-D-mannosyl-6-(1D-myo-inositol phospho)-(1<->6)-1D-myo-inositol-1-phospho-N-(2-hydroxy-very-long-chain fatty acyl)-(R)-4-hydroxysphingoid base (cpd39030): formula C24H42NO26P2R2, charge -1; SMILES *C(=O)C(O)[NH2+][C@@H](COP(=O)([O-])O[C@@H]1[C@H](O)[C@H](O)[C@@H](O)[C@H](O)[C@H]1O[C@H]1O[C@H](COP(=O)([O-])O[C@@H]2[C@H](O)[C@H](O)[C@@H](O)[C@H](O)[C@H]2O)[C@@H](O)[C@H](O)[C@@H]1O)[C@H](O)[C@@H](*)O; ChEBI 155933; reaction: L-1-phosphatidyl-inositols + an alpha-D-mannosyl-(1<->6)-1D-myo-inositol-1-phospho-N-(2-hydroxy-very-long-chain fatty acyl)-(R)-4-hydroxysphingoid base <=> an alpha-D-mannosyl-6-(1D-myo-inositol phospho)-(1<->6)-1D-myo-inositol-1-phospho-N-(2-hydroxy-very-long-chain fatty acyl)-(R)-4-hydroxysphingoid base + a 1,2-diacyl-sn-glycerol (rxn55723)
3-propylmalate (cpd39031): formula C7H10O5, charge -2; SMILES CCCC(C(=O)[O-])C(O)C(=O)[O-]; InChIKey LOLHYFQEDPGSHZ-UHFFFAOYSA-L; synonyms 2-hydroxy-3-propylbutanedioate; 2-hydroxy-3-propylsuccinate; ChEBI 15594; reaction: H2O + Glyoxalate + Pentanoyl-CoA <=> CoA + H+ + 3-propylmalate (rxn48910)
uridylyl-L-serine residue (cpd39034): formula C12H16N3O10PR2, charge 0; SMILES *[NH2+][C@@H](COP(=O)([O-])OC[C@H]1O[C@@H](n2ccc(=O)[nH]c2=O)[C@H](O)[C@@H]1O)C(*)=O; ChEBI 156051
uridylyl-L-threonine residue (cpd39035): formula C13H18N3O10PR2, charge 0; SMILES *[NH2+][C@H](C(*)=O)[C@@H](C)OP(=O)([O-])OC[C@H]1O[C@@H](n2ccc(=O)[nH]c2=O)[C@H](O)[C@@H]1O; ChEBI 156052
(E)-sinapoyl actetate (cpd39036): formula C13H16O5, charge 0; SMILES COc1cc(/C=C/COC(C)=O)cc(OC)c1O; InChIKey JMBAYAOTPDVMAE-SNAWJCMRSA-N; ChEBI 156067; reaction: Acetyl-CoA + Sinapyl alcohol <=> CoA + (E)-sinapoyl actetate (rxn55726)
butyl 3-(methylsulfanyl)propanoate (cpd39038): formula C8H16O2S, charge 0; SMILES CCCCOC(=O)CCSC; InChIKey AOUVGXHIHWHVEM-UHFFFAOYSA-N; synonyms 3-(methylthio)propanoic acid butyl ester; butyl 3-(methylthio)propanoate; ChEBI 156073; reaction: n-Butanol + 3-S-methylthiopropionyl-CoA <=> CoA + butyl 3-(methylsulfanyl)propanoate (rxn55733)
ethyl benzoate (cpd39039): formula C9H10O2, charge 0; SMILES CCOC(=O)c1ccccc1; InChIKey MTZQAGJQAFMTAQ-UHFFFAOYSA-N; synonyms Benzoic acid, ethyl ester; benzoic acid ethyl ester; benzoic ether; benzoyl ethyl ether; ethyl benzenecarboxylate; ChEBI 156074; reaction: Ethanol + Benzoyl-CoA <=> CoA + ethyl benzoate (rxn55734)
2-(methylsulfanyl)acetyl-CoA (cpd39040): formula C24H36N7O17P3S2, charge -4; SMILES CSCC(=O)SCCNC(=O)CCNC(=O)[C@H](O)C(C)(C)COP(=O)([O-])OP(=O)([O-])OC[C@H]1O[C@@H](n2cnc3c(N)ncnc32)[C@H](O)[C@@H]1OP(=O)([O-])[O-]; InChIKey IWLBMPJBKLWIQI-IEXPHMLFSA-J; ChEBI 156076; reaction: n-Butanol + 2-(methylsulfanyl)acetyl-CoA <=> CoA + butyl 2-(methylsulfanyl)acetate (rxn55732)
butyl 2-(methylsulfanyl)acetate (cpd39041): formula C7H14O2S, charge 0; SMILES CCCCOC(=O)CSC; InChIKey QXJSYAFLDDZIQI-UHFFFAOYSA-N; synonyms (methylthio)acetic acid butyl ester; butyl (methylsulfanyl)acetate; butyl (methylthio)acetate; n-butyl 2-methylthioacetate; ChEBI 156077; reaction: n-Butanol + 2-(methylsulfanyl)acetyl-CoA <=> CoA + butyl 2-(methylsulfanyl)acetate (rxn55732)
(7S,14S)-dihydroperoxy-(4Z,8E,10Z,12E,16Z,19Z)-docosahexaenoate (cpd39042): formula C22H31O6, charge -1; SMILES CC/C=C\C/C=C\C[C@@H](/C=C/C=C\C=C\[C@H](C/C=C\CCC(=O)[O-])OO)OO; InChIKey LWOCSKALTQGXLZ-VDBKHXQVSA-M; synonyms 7S,14S-diHpDHA(1-); 7S,14S-dihydroperoxy-22:6n-3(1-); ChEBI 156082; reaction: O2 + (7S)-hydroperoxy-(4Z,8E,10Z,13Z,16Z,19Z)-docosahexaenoate => (7S,14S)-dihydroperoxy-(4Z,8E,10Z,12E,16Z,19Z)-docosahexaenoate (rxn55739)
alpha-D-glucosyl-L-threonyl residue (cpd39043): formula C10H18NO7R2, charge 1; SMILES *[NH2+][C@H](C(*)=O)[C@@H](C)O[C@H]1O[C@H](CO)[C@@H](O)[C@H](O)[C@H]1O; ChEBI 156085
N-acetyl-alpha-D-glucosaminyl-L-threonyl residue (cpd39044): formula C12H21N2O7R2, charge 1; SMILES *[NH2+][C@H](C(*)=O)[C@@H](C)O[C@H]1O[C@H](CO)[C@@H](O)[C@H](O)[C@H]1NC(C)=O; ChEBI 156086
diphenylmethanol (cpd39045): formula C13H12O, charge 0; SMILES OC(c1ccccc1)c1ccccc1; InChIKey QILSFLSDHQAZET-UHFFFAOYSA-N; synonyms alpha-phenylbenzenemethanol; alpha-phenylbenzyl alcohol; benzhydrol; benzhydryl alcohol; benzohydrol; diphenyl carbinol; diphenylcarbinol; diphenylmethyl alcohol; ChEBI 156087; reaction: NAD + diphenylmethanol <=> NADH + H+ + Benzophenone (rxn55738)
4-hydroxynonanal (cpd39046): formula C9H18O2, charge 0; SMILES CCCCCC(O)CCC=O; InChIKey JKDRLGCUTJVKCE-UHFFFAOYSA-N; ChEBI 156112; reaction: NADPH + H+ + 4-hydroxy-2-nonenal => NADP + 4-hydroxynonanal (rxn55742)
(11S)-hydroperoxy-(4Z,7Z,9E,13Z,16Z,19Z)-docosahexaenoate (cpd39047): formula C22H31O4, charge -1; SMILES CC/C=C\C/C=C\C/C=C\C[C@@H](/C=C/C=C\C/C=C\CCC(=O)[O-])OO; InChIKey HSHRTZVKQSPCGR-OUKOMXQNSA-M; synonyms (4Z,7Z,9E,11S,13Z,16Z,19Z)-hydroperoxydocosahexaenoate(1-); 11S-HpDHA(1-); 11S-hydroperoxy-22:6n-3(1-); ChEBI 156131; reaction: O2 + Docosahexaenoic acid => (11S)-hydroperoxy-(4Z,7Z,9E,13Z,16Z,19Z)-docosahexaenoate (rxn55741)
S-(2-acetamidoethyl)-L-cysteine (cpd39049): formula C7H14N2O3S, charge 0; SMILES CC(=O)NCCSC[C@H]([NH3+])C(=O)[O-]; InChIKey NTYDEVWJGFRRKF-LURJTMIESA-N; synonyms (2R)-3-[(2-acetamidoethyl)sulfanyl]-2-azaniumylpropanoate; S-(2-N-acetylaminoethyl)-L-cysteine zwitterion; epsilon-N-acetyl-L-thialysine zwitterion; epsilon-N-acetylthialysine zwitterion; ChEBI 156134; reaction: Acetyl-CoA + 2-aminoethylcysteine <=> CoA + H+ + S-(2-acetamidoethyl)-L-cysteine (rxn55746)
S-(2-aminoethyl)-homocysteine (cpd39050): formula C6H15N2O2S, charge 1; SMILES [NH3+]CCSCCC([NH3+])C(=O)[O-]; InChIKey USMOWBVMWHEAKZ-UHFFFAOYSA-O; ChEBI 156135; reaction: Acetyl-CoA + S-(2-aminoethyl)-homocysteine <=> CoA + H+ + S-(2-acetamidoethyl)-homocysteine (rxn55748)
S-(2-acetamidoethyl)-homocysteine (cpd39051): formula C8H16N2O3S, charge 0; SMILES CC(=O)NCCSCCC([NH3+])C(=O)[O-]; InChIKey CFSCWUKWZKWJIZ-UHFFFAOYSA-N; ChEBI 156136; reaction: Acetyl-CoA + S-(2-aminoethyl)-homocysteine <=> CoA + H+ + S-(2-acetamidoethyl)-homocysteine (rxn55748)
O-(2-aminoethyl)-L-serine (cpd39052): formula C5H13N2O3, charge 1; SMILES [NH3+]CCOC[C@H]([NH3+])C(=O)[O-]; InChIKey SLTGLTLBIVDQKE-BYPYZUCNSA-O; ChEBI 156137; reaction: Acetyl-CoA + O-(2-aminoethyl)-L-serine <=> CoA + H+ + O-(2-acetamidoethyl)-L-serine (rxn55747)
O-(2-acetamidoethyl)-L-serine (cpd39053): formula C7H14N2O4, charge 0; SMILES CC(=O)NCCOC[C@H]([NH3+])C(=O)[O-]; InChIKey PXEORARDVWCTHU-LURJTMIESA-N; ChEBI 156138; reaction: Acetyl-CoA + O-(2-aminoethyl)-L-serine <=> CoA + H+ + O-(2-acetamidoethyl)-L-serine (rxn55747)
3-hydroxy-benzyl benzoate (cpd39054): formula C14H12O3, charge 0; SMILES O=C(OCc1cccc(O)c1)c1ccccc1; InChIKey RNXDSUVYRWSRJD-UHFFFAOYSA-N; synonyms (3-hydroxyphenyl)methyl benzoate; 3-hydroxybenzyl benzoate; benzoic acid 3-hydroxybenzyl ester; ChEBI 156231; reaction: Benzoyl-CoA + 3-Hydroxybenzyl alcohol <=> CoA + 3-hydroxy-benzyl benzoate (rxn55751)
3-hydroxy-benzyl acetate (cpd39055): formula C9H10O3, charge 0; SMILES CC(=O)OCc1cccc(O)c1; InChIKey OUIXENXOUKVZBO-UHFFFAOYSA-N; synonyms (3-hydroxyphenyl)methyl acetate; 3-hydroxybenzyl acetate; acetic acid 3-hydroxybenzyl ester; ChEBI 156232; reaction: Acetyl-CoA + 3-Hydroxybenzyl alcohol <=> CoA + 3-hydroxy-benzyl acetate (rxn55750)
(2E)-geranyl benzoate (cpd39056): formula C17H22O2, charge 0; SMILES CC(C)=CCC/C(C)=C/COC(=O)c1ccccc1; InChIKey YDVXYTIIPGKIJP-NTCAYCPXSA-N; synonyms (2E)-3,7-dimethylocta-2,6-dien-1-yl benzoate; benzoic acid geraniol ester; benzoic acid geranyl ester; benzoic acid, geraniol ester; geraniol benzoate; trans-3,7-dimethyl-2,6-octadien-1-yl benzoate; ChEBI 156234; reaction: Benzoyl-CoA + Geraniol <=> CoA + (2E)-geranyl benzoate (rxn55752)
(3Z)-hex-3-en-1-yl benzoate (cpd39057): formula C13H16O2, charge 0; SMILES CC/C=C\CCOC(=O)c1ccccc1; InChIKey BCOXBEHFBZOJJZ-ARJAWSKDSA-N; ChEBI 156235; reaction: Benzoyl-CoA + 3-Hexenol <=> CoA + (3Z)-hex-3-en-1-yl benzoate (rxn55753)